Pathway figure: The Xanthophyll Biosynthetic Pathway in Chlamydomonas.The reactions impaired in the npq1, npq2, and lor1 mutants are indicated
Paper: Zeaxanthin Accumulation in the Absence of a Functional Xanthophyll Cycle Protects Chlamydomonas reinhardtii from Photooxidative Stress. Irene Baroli, et al. Plant Cell. 2003 Apr;15(4):992-1008. PMC152344, F1
